C2x-C6a:N2x+*+*-*+O6a+O6a:C1y-C1c; N2x-N1a:C2x-*:C1y-C1c
KEGG reaction class RC00255 (atom-type changes at the reaction centre, the different atoms and the matched atoms)

[Substrate-product pairs]
- L-1-Pyrroline-3-hydroxy-5-carboxylate / L-erythro-4-Hydroxyglutamate

[Reactions]
- L-1-Pyrroline-3-hydroxy-5-carboxylate + NAD+ + 2 H2O <=> L-erythro-4-Hydroxyglutamate + NADH + H+ (R04444)
- L-1-Pyrroline-3-hydroxy-5-carboxylate + NADP+ + 2 H2O <=> L-erythro-4-Hydroxyglutamate + NADPH + H+ (R04445)

[Pathways]
- Arginine and proline metabolism (rn00330)
- Metabolic pathways (rn01100)

[Orthologs]
- 1-pyrroline-5-carboxylate dehydrogenase [EC:1.2.1.88] (K00294)
- RHH-type transcriptional regulator, proline utilization regulon repressor / proline dehydrogenase / delta 1-pyrroline-5-carboxylate dehydrogenase [EC:1.5.5.2 1.2.1.88] (K13821)
